PRAME
Organism: Homo sapiens
Source: UniProt family, family

Members (26):
1. LRRC14, LRRC14B, PRAME, PRAMEF1, PRAMEF10, PRAMEF11, PRAMEF12, PRAMEF13, PRAMEF14, PRAMEF15, PRAMEF17, PRAMEF18, PRAMEF19, PRAMEF2, PRAMEF20, PRAMEF22, PRAMEF25, PRAMEF26, PRAMEF27, PRAMEF33, PRAMEF4, PRAMEF5, PRAMEF6, PRAMEF7, PRAMEF8, PRAMEF9